5-HT-DOPA (made or released through Ddc)
Organism: Mus musculus

Receptors in cell-cell communication lists:
1. Drd1 (Dopamine receptor D1): listed by CellChatDB v2; SerotoninDopamin signalling; non-protein signaling
2. Drd2 (Dopamine receptor D2): listed by CellChatDB v2; SerotoninDopamin signalling; non-protein signaling
3. Drd3 (Dopamine receptor D3): listed by CellChatDB v2; SerotoninDopamin signalling; non-protein signaling
4. Drd4 (Dopamine receptor D4): listed by CellChatDB v2; SerotoninDopamin signalling; non-protein signaling
5. Drd5 (Dopamine receptor D5): listed by CellChatDB v2; SerotoninDopamin signalling; non-protein signaling
6. Htr1a (5-hydroxytryptamine receptor 1A): listed by CellChatDB v2; SerotoninDopamin signalling; non-protein signaling
7. Htr1b (5-hydroxytryptamine receptor 1B): listed by CellChatDB v2; SerotoninDopamin signalling; non-protein signaling
8. Htr1d (5-hydroxytryptamine receptor 1D): listed by CellChatDB v2; SerotoninDopamin signalling; non-protein signaling
9. Htr1f (5-hydroxytryptamine receptor 1F): listed by CellChatDB v2; SerotoninDopamin signalling; non-protein signaling
10. Htr2a (5-hydroxytryptamine receptor 2A): listed by CellChatDB v2; SerotoninDopamin signalling; non-protein signaling
11. Htr2b (5-hydroxytryptamine receptor 2B): listed by CellChatDB v2; SerotoninDopamin signalling; non-protein signaling
12. Htr2c (5-hydroxytryptamine receptor 2C): listed by CellChatDB v2; SerotoninDopamin signalling; non-protein signaling
13. Htr3a (5-hydroxytryptamine receptor 3A): listed by CellChatDB v2; SerotoninDopamin signalling; non-protein signaling
14. Htr3b (5-hydroxytryptamine receptor 3B): listed by CellChatDB v2; SerotoninDopamin signalling; non-protein signaling
15. Htr4 (5-hydroxytryptamine receptor 4): listed by CellChatDB v2; SerotoninDopamin signalling; non-protein signaling
16. Htr5a (5-hydroxytryptamine receptor 5A): listed by CellChatDB v2; SerotoninDopamin signalling; non-protein signaling
17. Htr6 (5-hydroxytryptamine receptor 6): listed by CellChatDB v2; SerotoninDopamin signalling; non-protein signaling
18. Htr7 (5-hydroxytryptamine receptor 7): listed by CellChatDB v2; SerotoninDopamin signalling; non-protein signaling